Class: transporter

Members:
1. Excitatory amino acid transporter 1: SLC1A3 (solute carrier family 1 member 3)
2. Excitatory amino acid transporter 2: SLC1A2 (solute carrier family 1 member 2)
3. Excitatory amino acid transporter 3: SLC1A1 (solute carrier family 1 member 1)
4. Excitatory amino acid transporter 4: SLC1A6 (solute carrier family 1 member 6)
5. Excitatory amino acid transporter 5: SLC1A7 (solute carrier family 1 member 7)

Target family: Glutamate transporter subfamily